Relations of Homo sapiens RHOT1 in PhosphoSitePlus, through Pathway Commons

RHOT1 has its phosphorylation controlled by PINK1 [PMID 22078885, 22396657, 24671417, 35455950].